Organism: Homo sapiens

Receptors in cell-cell communication lists:
1. NECTIN1 (Nectin-1): listed by CellChatDB (via LIANA), CellChatDB v2, CellPhoneDB v5, ConnectomeDB2025, LIANA consensus, NicheNet v2, connectomeDB2020; [this ligand] signalling; cell-cell contact; receptor-receptor; plasma membrane ligand; PMID 17971293, 24658051, 30759143
2. PVR (Poliovirus receptor): listed by CellChatDB (via LIANA), CellChatDB v2, Cellinker (via LIANA), ConnectomeDB2025, LIANA consensus, NicheNet v2, connectomeDB2020; [this ligand] signalling; cell-cell contact; plasma membrane ligand; inferred from the human pair; PMID 15034010, 17971293
3. NECTIN2 (Nectin-2): listed by Baccin 2019 (via LIANA), NicheNet v2; most lists have ligand and receptor the other way round

Ligand: CD96
Protein name: T-cell surface protein tactile